Pathway figure: Corrigendum: Signaling Pathways Regulating Thermogenesis
Paper: Corrigendum: Signaling Pathways Regulating Thermogenesis. Chihiro Tabuchi, et al. Front Endocrinol (Lausanne). 2021;12:698619. PMC8259581, F1
Automatic matches of the figure's words to Homo sapiens gene names (unchecked): ATF2, ZC3H10, NRF1, TFAM, UCP1
Automatic matches of the figure's words to Mus musculus gene names (unchecked): Atf2, Zc3h10, Nrf1, Tfam, ac, Zfp516, Ucp1

Caption: Schematic model of β3-adrenergic signaling pathway that promotes thermogenesis in adipocytes. Cold stimulates CNS/SNS to secrete NE that binds β3-AR, which then activates AC producing cAMP. cAMP in turn activates PKA that has a variety of downstream targets, including transcription factors to upregulate thermogenic gene expression. See text for details. AC, adenylate cyclase; ATF2, activating transcription factor 2; β3-AR, β3-adrenergic receptor; CNS, central nervous system; CREB, cAMP response-element binding protein; ETC, electron transport chain; FFA, free fatty acid; IRF4, interferon regulatory factor 4; NE, norepinephrine; NRF1, nuclear respiratory factor 1; PGC1α, peroxisome proliferator activated receptor γ coactivator α; PKA, protein kinase A; PPARγ, peroxisome proliferator activated receptor γ; SNS sympathetic nervous system; TCA, tricarboxylic acid; TFAM, mitochondrial transcription factor A; UCP1, uncoupling protein 1; ZC3H10, zinc finger CCCH-type containing 10; ZFP516, zinc finger protein 516.
